Reaction catalysed:
- GTP + H2O = 7,8-dihydroneopterin 3'-triphosphate + formate + H(+)
Rhea reactions: GTP + H2O = 7,8-dihydroneopterin 3'-triphosphate + formate + H(+) (RHEA:17473)
Pathways recorded on its proteins:
- Cofactor biosynthesis; 7,8-dihydroneopterin triphosphate biosynthesis; 7,8-dihydroneopterin triphosphate from GTP (550)
- Cofactor biosynthesis; tetrahydrofolate biosynthesis; 2-amino-4-hydroxy-6-hydroxymethyl-7,8-dihydropteridine diphosphate from 7,8-dihydroneopterin triphosphate (2)

Swiss-Prot proteins (550 in 515 organisms):
- Acetivibrio thermocellus (strain ATCC 27405 / DSM 1237 / JCM 9322 / NBRC 103400 / NCIMB 10682 / NRRL B-4536 / VPI 7372) (Clostridium thermocellum): folE (A3DHH6)
- Acinetobacter baylyi (strain ATCC 33305 / BD413 / ADP1): folE2 (Q6FBI2)
- Actinobacillus pleuropneumoniae serotype 3 (strain JL03): folE (B0BPI8)
- Actinobacillus pleuropneumoniae serotype 5b (strain L20): folE (A3N0R3)
- Actinobacillus pleuropneumoniae serotype 7 (strain AP76): folE (B3GXP9)
- Aeromonas hydrophila subsp. hydrophila (strain ATCC 7966 / DSM 30187 / BCRC 13018 / CCUG 14551 / JCM 1027 / KCTC 2358 / NCIMB 9240 / NCTC 8049): folE (A0KIN6)
- Aeromonas salmonicida (strain A449): folE (A4SPE8)
- Agrobacterium fabrum (strain C58 / ATCC 33970) (Agrobacterium tumefaciens (strain C58)): folE (Q8UEK8)
- Akkermansia muciniphila (strain ATCC BAA-835 / DSM 22959 / JCM 33894 / BCRC 81048 / CCUG 64013 / CIP 107961 / Muc): folE2 (B2ULP4)
- Alcanivorax borkumensis (strain ATCC 700651 / DSM 11573 / NCIMB 13689 / SK2): folE2 (Q0VMK6)
- Aliivibrio fischeri (strain ATCC 700601 / ES114) (Vibrio fischeri): folE (Q5E4E4)
- Aliivibrio fischeri (strain MJ11) (Vibrio fischeri): folE (B5FF36)
- Aliivibrio salmonicida (strain LFI1238) (Vibrio salmonicida (strain LFI1238)): folE (B6EGN8)
- Alkalilimnicola ehrlichii (strain ATCC BAA-1101 / DSM 17681 / MLHE-1): folE (Q0A939), folE2 (Q0AA39)
- Aquifex aeolicus (strain VF5): folE (O66603)
- Arabidopsis thaliana (Mouse-ear cress): GCH1 (Q9SFV7)
- Aromatoleum aromaticum (strain DSM 19018 / LMG 30748 / EbN1) (Azoarcus sp. (strain EbN1)): folE2 (Q5P229)
- Azoarcus olearius: folE2 (A1K4Q9)
- Azorhizobium caulinodans (strain ATCC 43989 / DSM 5975 / JCM 20966 / LMG 6465 / NBRC 14845 / NCIMB 13405 / ORS 571): folE (A8HUG2)
- Azotobacter vinelandii (strain DJ / ATCC BAA-1303): folE (C1DHG2), folE2 (C1DM03)
- Bacillus anthracis: folE (Q81SW2)
- Bacillus anthracis (strain A0248): folE (C3P598)
- Bacillus anthracis (strain CDC 684 / NRRL 3495): folE (C3L8S8)
- Bacillus cereus (strain 03BB102): folE (C1EN08)
- Bacillus cereus (strain AH187): folE (B7HL21)
- Bacillus cereus (strain AH820): folE (B7JGZ6)
- Bacillus cereus (strain ATCC 10987 / NRS 248): folE (Q73AY4)
- Bacillus cereus (strain ATCC 14579 / DSM 31 / CCUG 7414 / JCM 2152 / NBRC 15305 / NCIMB 9373 / NCTC 2599 / NRRL B-3711): folE (Q81FQ8)
- Bacillus cereus (strain B4264): folE (B7HHR5)
- Bacillus cereus (strain G9842): folE (B7IP89)
- Bacillus cereus (strain Q1): folE (B9IVN3)
- Bacillus cereus (strain ZK / E33L): folE (Q63DM1)
- Bacillus cytotoxicus (strain DSM 22905 / CIP 110041 / 391-98 / NVH 391-98): folE (A7GN48)
- Bacillus licheniformis (strain ATCC 14580 / DSM 13 / JCM 2505 / CCUG 7422 / NBRC 12200 / NCIMB 9375 / NCTC 10341 / NRRL NRS-1264 / Gibson 46): folE2 (Q65ML7)
- Bacillus mycoides (strain KBAB4) (Bacillus weihenstephanensis): folE (A9VMC0)
- Bacillus pumilus (Bacillus mesentericus): folE (P48063)
- Bacillus pumilus (strain SAFR-032): folE (A8FEL2)
- Bacillus subtilis (strain 168): folE (P19465), folE2 (P94398)
- Bacillus thuringiensis (strain Al Hakam): folE (A0RBW5)
- Bacillus thuringiensis subsp. konkukian (strain 97-27): folE (Q6HL44)
- Bacillus velezensis (strain DSM 23117 / BGSC 10A6 / LMG 26770 / FZB42) (Bacillus amyloliquefaciens subsp. plantarum): folE (A7Z630)
- Bacteroides fragilis (strain ATCC 25285 / DSM 2151 / CCUG 4856 / JCM 11019 / LMG 10263 / NCTC 9343 / Onslow / VPI 2553 / EN-2): folE (Q5L925)
- Bacteroides fragilis (strain YCH46): folE (Q64P85)
- Bacteroides thetaiotaomicron (strain ATCC 29148 / DSM 2079 / JCM 5827 / CCUG 10774 / NCTC 10582 / VPI-5482 / E50): folE (Q8A0U0)
- Bartonella bacilliformis (strain ATCC 35685 / KC583 / Herrer 020/F12,63): folE (A1USJ5)
- Bartonella henselae (strain ATCC 49882 / DSM 28221 / CCUG 30454 / Houston 1) (Rochalimaea henselae): folE (Q6G3J8)
- Bartonella quintana (strain Toulouse) (Rochalimaea quintana): folE (Q6FZZ4)
- Baumannia cicadellinicola subsp. Homalodisca coagulata: folE (Q1LT77)
- Bdellovibrio bacteriovorus (strain ATCC 15356 / DSM 50701 / NCIMB 9529 / HD100): folE2 (Q6MKE9)
- Beijerinckia indica subsp. indica (strain ATCC 9039 / DSM 1715 / NCIMB 8712): folE (B2IBC4)
- Bifidobacterium longum (strain DJO10A): folE (B3DR12)
- Bifidobacterium longum (strain NCC 2705): folE (Q8G3S1)
- Blochmanniella floridana: folE (Q7VRX3)
- Blochmanniella pennsylvanica (strain BPEN): folE (Q492J7)
- Bordetella avium (strain 197N): folE2 (Q2KZ16)
- Bordetella bronchiseptica (strain ATCC BAA-588 / NCTC 13252 / RB50) (Alcaligenes bronchisepticus): folE2 (Q7WL36)
- Bordetella parapertussis (strain 12822 / ATCC BAA-587 / NCTC 13253): folE2 (Q7W7P9)
- Bordetella pertussis (strain Tohama I / ATCC BAA-589 / NCTC 13251): folE2 (Q7VV88)
- Bordetella petrii (strain ATCC BAA-461 / DSM 12804 / CCUG 43448 / CIP 107267 / Se-1111R): folE2 (A9ITA7)
- Bradyrhizobium diazoefficiens (strain JCM 10833 / BCRC 13528 / IAM 13628 / NBRC 14792 / USDA 110): folE (Q89IW2)
- Brevibacillus brevis (strain 47 / JCM 6285 / NBRC 100599): folE (C0ZCC7)
- Brucella abortus (strain 2308): folE (Q2YQ03)
- Brucella abortus (strain S19): folE (B2S5T0)
- Brucella abortus biovar 1 (strain 9-941): folE (Q57D61)
- Brucella anthropi (strain ATCC 49188 / DSM 6882 / CCUG 24695 / JCM 21032 / LMG 3331 / NBRC 15819 / NCTC 12168 / Alc 37) (Ochrobactrum anthropi): folE (A6X0X0)
- Brucella canis (strain ATCC 23365 / NCTC 10854 / RM-666): folE (A9M586)
- Brucella melitensis biotype 1 (strain ATCC 23456 / CCUG 17765 / NCTC 10094 / 16M): folE (Q8YH94)
- Brucella melitensis biotype 2 (strain ATCC 23457): folE (C0RJ47)
- Brucella ovis (strain ATCC 25840 / 63/290 / NCTC 10512): folE (A5VQL0)
- Brucella suis (strain ATCC 23445 / NCTC 10510): folE (B0CGM4)
- Brucella suis biovar 1 (strain 1330): folE (Q8G0L4)
- Buchnera aphidicola subsp. Schizaphis graminum (strain Sg): folE (Q8KA05)
- Burkholderia ambifaria (strain ATCC BAA-244 / DSM 16087 / CCUG 44356 / LMG 19182 / AMMD) (Burkholderia cepacia (strain AMMD)): folE2 (Q0BAL7)
- Burkholderia ambifaria (strain MC40-6): folE2 (B1Z1G3)
- Burkholderia cenocepacia (strain HI2424): folE2-1 (A0AYZ1), folE2-2 (A0B338)
- Burkholderia lata (strain ATCC 17760 / DSM 23089 / LMG 22485 / NCIMB 9086 / R18194 / 383): folE2-1 (Q39AS8), folE2-2 (Q393P5)
- Burkholderia mallei (strain ATCC 23344): folE2 (Q62DU0)
- Burkholderia mallei (strain NCTC 10229): folE2 (A2S0N7)
- Burkholderia mallei (strain NCTC 10247): folE2 (A3MBD3)
- Burkholderia mallei (strain SAVP1): folE2 (A1UYQ5)
- Burkholderia multivorans (strain ATCC 17616 / 249): folE2 (A9ANA1)
- Burkholderia orbicola (strain AU 1054): folE2-1 (Q1BR24), folE2-2 (Q1BLY8)
- Burkholderia orbicola (strain MC0-3): folE2-1 (B1K3S8), folE2-2 (B1K5N3)
- Burkholderia pseudomallei (strain 1106a): folE2 (A3P7W3)
- Burkholderia pseudomallei (strain 1710b): folE2 (Q3JKA4)
- Burkholderia pseudomallei (strain 668): folE2 (A3NMF5)
- Burkholderia pseudomallei (strain K96243): folE2 (Q63JF5)
- Burkholderia thailandensis (strain ATCC 700388 / DSM 13276 / CCUG 48851 / CIP 106301 / E264): folE2 (Q2T7N4)
- Burkholderia vietnamiensis (strain G4 / LMG 22486) (Burkholderia cepacia (strain R1808)): folE2 (A4JLT5)
- Caenorhabditis elegans: cat-4 (Q19980)
- Caldanaerobacter subterraneus subsp. tengcongensis (strain DSM 15242 / JCM 11007 / NBRC 100824 / MB4) (Thermoanaerobacter tengcongensis): folE (Q8R7N2)
- Caldicellulosiruptor bescii (strain ATCC BAA-1888 / DSM 6725 / KCTC 15123 / Z-1320) (Anaerocellum thermophilum): folE2 (B9MNP4)
- Caldicellulosiruptor saccharolyticus (strain ATCC 43494 / DSM 8903 / Tp8T 6331): folE2 (A4XG24)
- Caldivirga maquilingensis (strain ATCC 700844 / DSM 13496 / JCM 10307 / IC-167): folE (A8MC60)
- Campylobacter concisus (strain 13826): folE (A7ZB36)
- Campylobacter curvus (strain 525.92): folE (A7GW42)
- Campylobacter jejuni (strain RM1221): folE (Q5HWX4)
- Campylobacter jejuni subsp. doylei (strain ATCC BAA-1458 / RM4099 / 269.97): folE (A7H1R1)
- Campylobacter jejuni subsp. jejuni serotype O:2 (strain ATCC 700819 / NCTC 11168): folE (P51594)
- Campylobacter jejuni subsp. jejuni serotype O:23/36 (strain 81-176): folE (A1VXS2)
- Campylobacter jejuni subsp. jejuni serotype O:6 (strain 81116 / NCTC 11828): folE (A8FJZ5)
- Campylobacter lari (strain RM2100 / D67 / ATCC BAA-1060): folE (B9KDZ8)
- Carboxydothermus hydrogenoformans (strain ATCC BAA-161 / DSM 6008 / Z-2901): folE (Q3ADI2)
- Caulobacter vibrioides (strain ATCC 19089 / CIP 103742 / CB 15) (Caulobacter crescentus): folE (Q9AAY3)
- Cereibacter sphaeroides (strain ATCC 17023 / DSM 158 / JCM 6121 / CCUG 31486 / LMG 2827 / NBRC 12203 / NCIMB 8253 / ATH 2.4.1.) (Rhodobacter sphaeroides): folE2 (Q3J5D3)
- Cereibacter sphaeroides (strain ATCC 17025 / ATH 2.4.3) (Rhodobacter sphaeroides): folE2 (A4WQ81)
- Cereibacter sphaeroides (strain ATCC 17029 / ATH 2.4.9) (Rhodobacter sphaeroides): folE2 (A3PH01)
- Cereibacter sphaeroides (strain KD131 / KCTC 12085) (Rhodobacter sphaeroides): folE2 (B9KM22)
- Chelativorans sp. (strain BNC1): folE (Q11JM4)
- Chlorobaculum tepidum (strain ATCC 49652 / DSM 12025 / NBRC 103806 / TLS) (Chlorobium tepidum): folE (Q8KEA8)
- Chlorobium chlorochromatii (strain CaD3): folE (Q3ATN0)
- Chlorobium phaeovibrioides (strain DSM 265 / 1930) (Prosthecochloris vibrioformis (strain DSM 265)): folE (A4SF37)
- Chromobacterium violaceum (strain ATCC 12472 / DSM 30191 / JCM 1249 / CCUG 213 / NBRC 12614 / NCIMB 9131 / NCTC 9757 / MK): folE (Q7NYZ2)
- Chromohalobacter israelensis (strain ATCC BAA-138 / DSM 3043 / CIP 106854 / NCIMB 13768 / 1H11) (Chromohalobacter salexigens): folE (Q1QV64), folE2 (Q1R153)
- Citrifermentans bemidjiense (strain ATCC BAA-1014 / DSM 16622 / JCM 12645 / Bem) (Geobacter bemidjiensis): folE2 (B5EDQ6)
- Citrobacter koseri (strain ATCC BAA-895 / CDC 4225-83 / SGSC4696): folE (A8AE79), folE2 (A8AF20)
- Clostridioides difficile (strain 630) (Peptoclostridium difficile): folE (Q18BW7)
- Clostridium acetobutylicum (strain ATCC 824 / DSM 792 / JCM 1419 / IAM 19013 / LMG 5710 / NBRC 13948 / NRRL B-527 / VKM B-1787 / 2291 / W): folE (Q97D54)
- Clostridium beijerinckii (strain ATCC 51743 / NCIMB 8052) (Clostridium acetobutylicum): folE (A6LWG6)
- Clostridium botulinum (strain 657 / Type Ba4): folE (C3KVW3)
- Clostridium botulinum (strain ATCC 19397 / Type A): folE (A7FU67)
- Clostridium botulinum (strain Hall / ATCC 3502 / NCTC 13319 / Type A): folE (A5I231)
- Clostridium botulinum (strain Kyoto / Type A2): folE (C1FN26)
- Clostridium botulinum (strain Langeland / NCTC 10281 / Type F): folE (A7GDP1)
- Clostridium botulinum (strain Loch Maree / Type A3): folE (B1L1S1)
- Clostridium botulinum (strain Okra / Type B1): folE (B1IL94)
- Clostridium kluyveri (strain ATCC 8527 / DSM 555 / NBRC 12016 / NCIMB 10680 / K1): folE (A5N6S3)
- Clostridium kluyveri (strain NBRC 12016): folE (B9E092)
- Clostridium novyi (strain NT): folE (A0Q2L7)
- Clostridium perfringens (strain 13 / Type A): folE (Q8XLM2)
- Clostridium perfringens (strain ATCC 13124 / DSM 756 / JCM 1290 / NCIMB 6125 / NCTC 8237 / Type A): folE (Q0TRM0)
- Clostridium perfringens (strain SM101 / Type A): folE (Q0STY9)
- Colwellia psychrerythraea (strain 34H / ATCC BAA-681) (Vibrio psychroerythus): folE2 (Q47VM6)
- Coprothermobacter proteolyticus (strain ATCC 35245 / DSM 5265 / OCM 4 / BT): folE2 (B5Y6R9)
- Corynebacterium aurimucosum (strain ATCC 700975 / DSM 44827 / CIP 107346 / CN-1) (Corynebacterium nigricans): folE (C3PJE8)
- Corynebacterium efficiens (strain DSM 44549 / YS-314 / AJ 12310 / JCM 11189 / NBRC 100395): folE (Q8FMG3)
- Corynebacterium glutamicum (strain ATCC 13032 / DSM 20300 / JCM 1318 / BCRC 11384 / CCUG 27702 / LMG 3730 / NBRC 12168 / NCIMB 10025 / NRRL B-2784 / 534): folE (Q8NM84)
- Corynebacterium glutamicum (strain R): folE (A4QH94)
- Coxiella burnetii (strain Dugway 5J108-111): folE (A9KFF3)
- Coxiella burnetii (strain RSA 331 / Henzerling II): folE (A9NDB3)
- Coxiella burnetii (strain RSA 493 / Nine Mile phase I): folE (Q83DE3)
- Cupriavidus metallidurans (strain ATCC 43123 / DSM 2839 / NBRC 102507 / CH34) (Ralstonia metallidurans): folE2-1 (Q1LPE1), folE2-2 (Q1LK35)
- Cupriavidus necator (strain ATCC 17699 / DSM 428 / KCTC 22496 / NCIMB 10442 / H16 / Stanier 337) (Ralstonia eutropha): folE2 (Q0K861)
- Cupriavidus pinatubonensis (strain JMP 134 / LMG 1197) (Cupriavidus necator (strain JMP 134)): folE2 (Q474C1)
- Dechloromonas aromatica (strain RCB): folE2-1 (Q47IT5), folE2-2 (Q47BI9)
- Dehalococcoides mccartyi (strain ATCC BAA-2100 / JCM 16839 / KCTC 5957 / BAV1): folE (A5FQD3)
- Dehalococcoides mccartyi (strain ATCC BAA-2266 / KCTC 15142 / 195) (Dehalococcoides ethenogenes (strain 195)): folE (Q3Z782)
- Dehalococcoides mccartyi (strain CBDB1): folE (Q3ZYB5)
- Deinococcus radiodurans (strain ATCC 13939 / DSM 20539 / JCM 16871 / CCUG 27074 / LMG 4051 / NBRC 15346 / NCIMB 9279 / VKM B-1422 / R1): folE (Q9RYB4)
- Delftia acidovorans (strain DSM 14801 / SPH-1): folE2 (A9C020)
- Desulforamulus reducens (strain ATCC BAA-1160 / DSM 100696 / MI-1) (Desulfotomaculum reducens): folE (A4J5D0)
- Desulfosudis oleivorans (strain DSM 6200 / JCM 39069 / Hxd3) (Desulfococcus oleovorans): folE2 (A8ZUJ6)
- Desulfotalea psychrophila (strain LSv54 / DSM 12343): folE2 (Q6AMT5)
- Desulfovibrio desulfuricans (strain ATCC 27774 / DSM 6949 / MB): folE2 (B8J1Q5)
- Dichelobacter nodosus (strain VCS1703A): folE2 (A5EXB0)
- Dictyoglomus thermophilum (strain ATCC 35947 / DSM 3960 / H-6-12): folE2 (B5YCT4)
- Dictyoglomus turgidum (strain DSM 6724 / Z-1310): folE2 (B8DZH0)
- Dictyostelium discoideum (Social amoeba): gchA (Q94465)
- Dinoroseobacter shibae (strain DSM 16493 / NCIMB 14021 / DFL 12): folE2 (A8LS52)
- Drosophila melanogaster (Fruit fly): Pu (P48596)
- Ectopseudomonas mendocina (strain ymp) (Pseudomonas mendocina): folE2 (A4Y119)
- Edwardsiella ictaluri (strain 93-146): folE (C5BCL9)
- Enterobacter sp. (strain 638): folE (A4WCI8)
- Enterococcus faecalis (strain ATCC 700802 / V583): folE (Q82Z12)
- Erwinia tasmaniensis (strain DSM 17950 / CFBP 7177 / CIP 109463 / NCPPB 4357 / Et1/99): folE (B2VII2)
- Escherichia coli (strain 55989 / EAEC): folE (B7LAH4)
- Escherichia coli (strain ATCC 8739 / DSM 1576 / NBRC 3972 / NCIMB 8545 / WDCM 00012 / Crooks): folE (B1IYB6)
- Escherichia coli (strain K12 / DH10B): folE (B1X7P1)
- Escherichia coli (strain K12 / MC4100 / BW2952): folE (C4ZU03)
- Escherichia coli (strain K12): folE (P0A6T5)
- Escherichia coli (strain SE11): folE (B6I8K3)
- Escherichia coli (strain SMS-3-5 / SECEC): folE (B1LKQ0)
- Escherichia coli (strain UTI89 / UPEC): folE (Q1R9R9)
- Escherichia coli O127:H6 (strain E2348/69 / EPEC): folE (B7UFG9)
- Escherichia coli O139:H28 (strain E24377A / ETEC): folE (A7ZNX6)
- Escherichia coli O157:H7: folE (P0A6T7)
- Escherichia coli O157:H7 (strain EC4115 / EHEC): folE (B5YWU3)
- Escherichia coli O17:K52:H18 (strain UMN026 / ExPEC): folE (B7NCI3)
- Escherichia coli O1:K1 / APEC: folE (A1AD13)
- Escherichia coli O45:K1 (strain S88 / ExPEC): folE (B7MF66)
- Escherichia coli O6:H1 (strain CFT073 / ATCC 700928 / UPEC): folE (P0A6T6)
- Escherichia coli O6:K15:H31 (strain 536 / UPEC): folE (Q0TFT7)
- Escherichia coli O7:K1 (strain IAI39 / ExPEC): folE (B7NMB8)
- Escherichia coli O8 (strain IAI1): folE (B7M4Z9)
- Escherichia coli O81 (strain ED1a): folE (B7MXG6)
- Escherichia coli O9:H4 (strain HS): folE (A8A214)
- Escherichia fergusonii (strain ATCC 35469 / DSM 13698 / CCUG 18766 / IAM 14443 / JCM 21226 / LMG 7866 / NBRC 102419 / NCTC 12128 / CDC 0568-73): folE (B7LVB3)
- Euglena gracilis: P51597
- Exiguobacterium artemiae (strain DSM 17290 / CCUG 55495 / CIP 109462 / JCM 13490 / 255-15) (Exiguobacterium sibiricum): folE2 (B1YHT1)
- Exiguobacterium sp. (strain ATCC BAA-1283 / AT1b): folE2 (C4KZ55)
- Fervidobacterium nodosum (strain ATCC 35602 / DSM 5306 / Rt17-B1): folE2 (A7HKP2)
- Finegoldia magna (strain ATCC 29328 / DSM 20472 / WAL 2508) (Peptostreptococcus magnus): folE (B0S1R1)
- Flavobacterium johnsoniae (strain ATCC 17061 / DSM 2064 / JCM 8514 / BCRC 14874 / CCUG 350202 / NBRC 14942 / NCIMB 11054 / UW101) (Cytophaga johnsonae): folE (A5FHM7)
- Fusobacterium nucleatum subsp. nucleatum (strain ATCC 25586 / DSM 15643 / BCRC 10681 / CIP 101130 / JCM 8532 / KCTC 2640 / LMG 13131 / VPI 4355): folE (Q8RH43)
- Gallus gallus (Chicken): GCH1 (P50141)
- Geobacillus kaustophilus (strain HTA426): folE (Q5KXT7)
- Geobacillus sp. (strain WCH70): folE (C5D3E8)
- Geobacter metallireducens (strain ATCC 53774 / DSM 7210 / GS-15): folE2 (Q39R36)
- Geobacter sp. (strain M21): folE2 (C6E7E6)
- Geobacter sulfurreducens (strain ATCC 51573 / DSM 12127 / PCA): folE2 (Q74FW8)
- Geotalea uraniireducens (strain Rf4) (Geobacter uraniireducens): folE2 (A5G8S1)
- Gillisella ampelina (strain ATCC BAA-846 / DSM 112012 / S4) (Agrobacterium vitis): folE (B9JWF1)
- Gloeobacter violaceus (strain ATCC 29082 / PCC 7421): folE (Q7NK98)
- Haemophilus ducreyi (strain 35000HP / ATCC 700724): folE (Q7VM90)
- Haemophilus influenzae (strain 86-028NP): folE (Q4QKH4)
- Haemophilus influenzae (strain ATCC 51907 / DSM 11121 / KW20 / Rd): folE (P43866)
- Haemophilus influenzae (strain PittEE): folE (A5UC59)
- Haemophilus influenzae (strain PittGG): folE (A5UEW4)
- Hahella chejuensis (strain KCTC 2396): folE (Q2SPJ2), folE2 (Q2SLC0)
- Halalkalibacterium halodurans (strain ATCC BAA-125 / DSM 18197 / FERM 7344 / JCM 9153 / C-125) (Bacillus halodurans): folE (Q9KCC7), folE2 (Q9KE60)
- Halorhodospira halophila (strain DSM 244 / SL1) (Ectothiorhodospira halophila (strain DSM 244 / SL1)): folE2 (A1WYI8)
- Hamiltonella defensa subsp. Acyrthosiphon pisum (strain 5AT): folE (C4K3L4)
- Helicobacter acinonychis (strain Sheeba): folE (Q17WX5)
- Helicobacter hepaticus (strain ATCC 51449 / 3B1): folE (Q7VFG4)
- Helicobacter pylori (strain ATCC 700392 / 26695) (Campylobacter pylori): folE (P56462), HP_0959 (O25613)
- Helicobacter pylori (strain DSM 105292 / G27): folE (B5Z7T2)
- Helicobacter pylori (strain HPAG1): folE (Q1CSU6)
- Helicobacter pylori (strain J99 / ATCC 700824) (Campylobacter pylori J99): folE (Q9ZKS2)
- Helicobacter pylori (strain P12): folE (B6JME9)
- Helicobacter pylori (strain Shi470): folE (B2UU76)
- Herminiimonas arsenicoxydans: folE2 (A4G1X0)
- Histophilus somni (strain 129Pt) (Haemophilus somnus): folE (Q0I3F6)
- Histophilus somni (strain 2336) (Haemophilus somnus): folE (B0UUA9)
- Homo sapiens (Human): GCH1 (P30793)
- Hydrogenobaculum sp. (strain Y04AAS1): folE (B4U640)
- Hydrogenovibrio crunogenus (strain DSM 25203 / XCL-2) (Thiomicrospira crunogena): folE2 (Q31EF8)
- Hyperthermus butylicus (strain DSM 5456 / JCM 9403 / PLM1-5): folE (A2BL58)
- Hyphomonas neptunium (strain ATCC 15444): folE (Q0BXB5)
- Idiomarina loihiensis (strain ATCC BAA-735 / DSM 15497 / L2-TR): folE2 (Q5R041)
- Jannaschia sp. (strain CCS1): folE2 (Q28R88)
- Janthinobacterium sp. (strain Marseille) (Minibacterium massiliensis): folE (A6SZ52), folE2 (A6SUS5)
- Klebsiella pneumoniae: folE2 (Q6U5S4)
- Klebsiella pneumoniae subsp. pneumoniae (strain ATCC 700721 / MGH 78578): folE (A6TBN8)
- Klebsiella variicola (strain 342) (Klebsiella pneumoniae): folE (B5XP57)
- Kosmotoga olearia (strain ATCC BAA-1733 / DSM 21960 / TBF 19.5.1): folE2 (C5CEC0)
- Lactiplantibacillus plantarum (strain ATCC BAA-793 / NCIMB 8826 / WCFS1) (Lactobacillus plantarum): folE (Q88ST4)
- Lactococcus lactis subsp. cremoris (strain MG1363): folKE (Q8GJP4)
- Lactococcus lactis subsp. lactis (strain IL1403) (Streptococcus lactis): folKE (Q9CGE3)
- Latilactobacillus sakei subsp. sakei (strain 23K) (Lactobacillus sakei subsp. sakei): folE (Q38WN0)
- Lawsonia intracellularis (strain PHE/MN1-00): folE2 (Q1MPD2)
- Leifsonia xyli subsp. xyli (strain CTCB07): folE (Q6ACQ1)
- Leptospira biflexa serovar Patoc (strain Patoc 1 / ATCC 23582 / Paris): folE (B0SRX6)
- Leptospira biflexa serovar Patoc (strain Patoc 1 / Ames): folE (B0S8X8)
- Leptospira borgpetersenii serovar Hardjo-bovis (strain JB197): folE (Q04P36)
- Leptospira borgpetersenii serovar Hardjo-bovis (strain L550): folE (Q056J8)
- Leptospira interrogans serogroup Icterohaemorrhagiae serovar Lai (strain 56601): folE (Q8EYG1)
- Leptospira interrogans serogroup Icterohaemorrhagiae serovar copenhageni (strain Fiocruz L1-130): folE (Q72LY8)
- Listeria innocua serovar 6a (strain ATCC BAA-680 / CLIP 11262): folE (Q92A75)
- Listeria monocytogenes serotype 4a (strain HCC23): folE (B8DBZ3)
- Listeria monocytogenes serotype 4b (strain CLIP80459): folE (C1KWN3)
- Listeria monocytogenes serotype 4b (strain F2365): folE (Q71Y82)
- Listeria monocytogenes serovar 1/2a (strain ATCC BAA-679 / EGD-e): folE (Q8Y5X1)

This is EC 3.5.4.16, GTP cyclohydrolase I.
Class: Hydrolases (EC 3.-.-.-) > Acting on carbon-nitrogen bonds, other than peptide bonds (EC 3.5.-.-) > In cyclic amidines (EC 3.5.4.-)
Comments:
- The reaction involves hydrolysis of two C-N bonds and isomerization of the pentose unit; the recyclization may be non-enzymic.
- Involved in the de novo synthesis of tetrahydrobiopterin from GTP, with the other enzymes involved being EC 1.1.1.153 and EC 4.2.3.12. (part 1 of 2)
